FUZ
Organism: Homo sapiens
Protein name: Protein fuzzy homolog

Ligands in cell-cell communication lists:
- CCL5 (C-C motif chemokine 5): listed by Pavlicev 2017
- CXCL8 (Interleukin-8): listed by Pavlicev 2017
- GRO1: listed by Pavlicev 2017
- PPBP (Platelet basic protein): listed by Pavlicev 2017
- SCYA2: listed by Pavlicev 2017